Pathway: 1,6-anhydro-N-acetylmuramate degradation
Organism: Prochlorococcus marinus (strain MIT 9211)

Class: Amino-sugar metabolism

Member: Anhydro-N-acetylmuramic acid kinase, gene anmK (P9211_00951), UniProt A9B9H1, EC 2.7.1.170
  1,6-anhydro-N-acetyl-beta-muramate + ATP + H2O = N-acetyl-D-muramate 6-phosphate + ADP + H(+) [RHEA:24952]
  Evidence for the pathway: by sequence model
